Candidate Homo sapiens genes, from OCR of the figure and alias matching: VEGFA, MMP7, HGF

Caption: Schematic illustration of a causal network in the Ingenuity Pathway Analysis (IPA) environment. The figure shows the dominant e-miRNAs (comb-shaped symbols), their significantly associated angiogenesis functions (circles in the pink shade) and angiogenic factors (circles in the cyan shade). The angiogenic factors selected (VEGFA, VEGFR1, MMP7, and HGF) were associated to recurrent ischemic events in ICAD in previously published studies (Reference #21 and #22). The e-miRNAs and their target molecules and functions are connected through dotted lines ended with either an arrow or a perpendicular solid line, indicating activated or inhibitory effect, respectively. A biological function or molecule with a stronger association to e-miRNAs has a larger circular size. The relative expression levels of the e-miRNAs in non-responders were scaled by a diverging palette from dark green (downexpression) to dark red (upexpression), while the regulatory effect on the biological functions and molecules were scaled by the other diverging palette from dark blue (downregulation) to dark orange (upregulation). The specific e-miRNA expression profiles in non-responders is predicted by the molecular activity predictor (MAP) to inhibit all the proangiogenesis-related biological functions with the exception of differentiation of endothelial cells, resulting in a net inhibition of angiogenesis. The expression change of the molecules in accordance to the e-miRNA expression profile in non-responders is consistent with the actual findings in the previous studies. VEGFA, vascular endothelial growth factor A; VEGFR1, vascular endothelial growth factor receptor 1; MMP7, matrix metalloproteinase 7; HGF, hepatocyte growth factor; BV, blood vessel; EC, endothelial cell; EPC, endothelial progenitor cell; miR, microRNA
Paper: Differential expression of circulating exosomal microRNAs in refractory intracranial atherosclerosis associated with antiangiogenesis. Hao Jiang, et al. Sci Rep. 2019;9:19429. PMC6923371, F3
Pathway figure: Schematic illustration of a causal network in the Ingenuity Pathway Analysis (IPA) environment
